Nutsch2005_phototaxis_noncyc_attractant_light (BioModels MODEL0403988150) (part 4 of 6)

Publication: PMID 17708428

A quantitative model of the switch cycle of an archaeal flagellar motor and its sensory control, Nutsch et al, Biophys. J. 2005 ( 16192281 ) and del Rosario et al, IET Syst. Biol. 2007 ( 17708428 ). This is the non-cyclic model for spontaneous simulations used in creating Figure 5C of del Rosario 2007. The value plotted in the figure is ks*A_43(t)/max(ks*A_43(t)), where ks is a model parameter. In the figure, the asymmetric model with 10% and 50% increase in parameter R_cw are compared with data for spontaneous, repellent and attractant stimuli.
There are 5 SBML models provided:
spontaneous simulations (all light parameters Iuv, Ibl and Ior are zero)
repellent dark (sensor via SRII but with Ibl = 0)
repellent light (sensor via SRII)
attractant dark (sensor via SRI but with Iuv=Ior=0)
attractant light (sensor via SRI)
The 5 SBML files are "symmetric" models since the parameters in the clockwise and counter-clockwise directions are equal. For the asymmetric simulations in Figure 5c, parameter R_cw must be increased 10% and 50%.
We provide the following Matlab code to plot figure 5c using the Systems Biology Toolbox:
---- begining of Matlab code
myodeoptions = odeset('AbsTol', 1e-10, 'RelTol', 1e-8);
dark1 = linspace(0, 2, 1000);
lighton = linspace(2, 2+0.02, 100);
dark2 = linspace(2+0.02, 60, 1000);
%for spontaneous, no need to separate since all dark
tspan = [dark1,lighton(2:end),dark2(2:end)];
sbmodspont = SBmodel('Nutsch2005_phototaxis_noncyc_spont.xml');
sbmodrepdark = SBmodel('Nutsch2005_phototaxis_noncyc_rep_dark.xml');
sbmodreplight = SBmodel('Nutsch2005_phototaxis_noncyc_rep_light.xml');
sbmodattdark = SBmodel('Nutsch2005_phototaxis_noncyc_att_dark.xml');
sbmodattlight = SBmodel('Nutsch2005_phototaxis_noncyc_att_light.xml');
R_cw_nominal = SBparameters(sbmodspont, 'R_cw');
R_cw_10inc = R_cw_nominal + 0.1*R_cw_nominal;
R_cw_50inc = R_cw_nominal + 0.5*R_cw_nominal;
sbmodspont10 = SBparameters(sbmodspont, 'R_cw', R_cw_10inc);
sbmodspont50 = SBparameters(sbmodspont, 'R_cw', R_cw_50inc);
clear sbmodspont
sbmodrepdark10 = SBparameters(sbmodrepdark, 'R_cw', R_cw_10inc);
sbmodreplight10 = SBparameters(sbmodreplight, 'R_cw', R_cw_10inc);
sbmodrepdark50 = SBparameters(sbmodrepdark, 'R_cw', R_cw_50inc);
sbmodreplight50 = SBparameters(sbmodreplight, 'R_cw', R_cw_50inc);
clear sbmodrepdark sbmodreplight
sbmodattdark10 = SBparameters(sbmodattdark, 'R_cw', R_cw_10inc);
sbmodattlight10 = SBparameters(sbmodattlight, 'R_cw', R_cw_10inc);
sbmodattdark50 = SBparameters(sbmodattdark, 'R_cw', R_cw_50inc);
sbmodattlight50 = SBparameters(sbmodattlight, 'R_cw', R_cw_50inc);
clear sbmodattdark sbmodattlight
%Asymmetric Spontaneous Simulations, 10% increase in parameter R_cw
sboutput_spont_Rcw10 = SBsimulate(sbmodspont10, 'ode15s', tspan, [], myodeoptions);
%Asymmetric Spontaneous Simulations, 50% increase in parameter R_cw
sboutput_spont_Rcw50 = SBsimulate(sbmodspont50, 'ode15s', tspan, [], myodeoptions);
%Asymmetric Repellent Simulations, 10% increase in parameter R_cw
sboutput_rep_dark1_Rcw10 = SBsimulate(sbmodrepdark10, 'ode15s', dark1, [], myodeoptions);
initcondafterdark1 = sboutput_rep_dark1_Rcw10.statevalues(end,:);
sboutput_rep_light_Rcw10 = SBsimulate(sbmodreplight10, 'ode15s', lighton, initcondafterdark1, myodeoptions);
initcondafterlight = sboutput_rep_light_Rcw10.statevalues(end,:);
sboutput_rep_dark2_Rcw10 = SBsimulate(sbmodrepdark10, 'ode15s', dark2, initcondafterlight, myodeoptions);
%Asymmetric Repellent Simulations, 50% increase in parmaeter R_cw
sboutput_rep_dark1_Rcw50 = SBsimulate(sbmodrepdark50, 'ode15s', dark1, [], myodeoptions);
initcondafterdark1 = sboutput_rep_dark1_Rcw50.statevalues(end,:);
sboutput_rep_light_Rcw50 = SBsimulate(sbmodreplight50, 'ode15s', lighton, initcondafterdark1, myodeoptions);
initcondafterlight = sboutput_rep_light_Rcw50.statevalues(end,:);
sboutput_rep_dark2_Rcw50 = SBsimulate(sbmodrepdark50, 'ode15s', dark2, initcondafterlight, myodeoptions);
%Asymmetric Attractant Simulations, 10% increase in parameter R_cw
sboutput_att_dark1_Rcw10 = SBsimulate(sbmodattdark10, 'ode15s', dark1, [], myodeoptions);
initcondafterdark1 = sboutput_att_dark1_Rcw10.statevalues(end,:);
sboutput_att_light_Rcw10 = SBsimulate(sbmodattlight10, 'ode15s', lighton, initcondafterdark1, myodeoptions);
initcondafterlight = sboutput_att_light_Rcw10.statevalues(end,:);
sboutput_att_dark2_Rcw10 = SBsimulate(sbmodattdark10, 'ode15s', dark2, initcondafterlight, myodeoptions);
%Asymmetric Attractant Simulations, 50% increase in parameter R_cw
sboutput_att_dark1_Rcw50 = SBsimulate(sbmodattdark50, 'ode15s', dark1, [], myodeoptions);
initcondafterdark1 = sboutput_att_dark1_Rcw50.statevalues(end,:);
sboutput_att_light_Rcw50 = SBsimulate(sbmodattlight50, 'ode15s', lighton, initcondafterdark1, myodeoptions);
initcondafterlight = sboutput_att_light_Rcw50.statevalues(end,:);
sboutput_att_dark2_Rcw50 = SBsimulate(sbmodattdark50, 'ode15s', dark2, initcondafterlight, myodeoptions);
A44cwindex = stateindexSB(sbmodspont10, 'A_cw43');
A44ccwindex = stateindexSB(sbmodspont10, 'A_ccw43');
ks_cw = SBparameters(sbmodspont10, 'ks_cw');
ks_cc = SBparameters(sbmodspont10, 'ks_cc');
yfig5cspontRcw10 = (sboutput_spont_Rcw10.statevalues(:, A44cwindex)*ks_cw + sboutput_spont_Rcw10.statevalues(:, A44ccwindex)*ks_cc) / ...
max(sboutput_spont_Rcw10.statevalues(:, A44cwindex)*ks_cw + sboutput_spont_Rcw10.statevalues(:, A44ccwindex)*ks_cc);
yfig5cspontRcw50 = (sboutput_spont_Rcw50.statevalues(:, A44cwindex)*ks_cw + sboutput_spont_Rcw50.statevalues(:, A44ccwindex)*ks_cc) / ...
max(sboutput_spont_Rcw50.statevalues(:, A44cwindex)*ks_cw + sboutput_spont_Rcw50.statevalues(:, A44ccwindex)*ks_cc);
A44cwindex = stateindexSB(sbmodrepdark10, 'A_cw43');
A44ccwindex = stateindexSB(sbmodrepdark10, 'A_ccw43');
ks_cw = SBparameters(sbmodrepdark10, 'ks_cw');
ks_cc = SBparameters(sbmodrepdark10, 'ks_cc');
tfig5crepRcw10 = [sboutput_rep_dark1_Rcw10.time(:)', sboutput_rep_light_Rcw10.time(:)', sboutput_rep_dark2_Rcw10.time(:)'];
A44cwrepRcw10 = [sboutput_rep_dark1_Rcw10.statevalues(:, A44cwindex);
sboutput_rep_light_Rcw10.statevalues(:, A44cwindex);
sboutput_rep_dark2_Rcw10.statevalues(:, A44cwindex)];
A44ccwrepRcw10 = [sboutput_rep_dark1_Rcw10.statevalues(:, A44ccwindex);
sboutput_rep_light_Rcw10.statevalues(:, A44ccwindex);
sboutput_rep_dark2_Rcw10.statevalues(:, A44ccwindex)];
yfig5crepRcw10 = (A44cwrepRcw10*ks_cw + A44ccwrepRcw10*ks_cc) / ...
max(A44cwrepRcw10*ks_cw + A44ccwrepRcw10*ks_cc);
tfig5crepRcw50 = [sboutput_rep_dark1_Rcw50.time(:)', sboutput_rep_light_Rcw50.time(:)', sboutput_rep_dark2_Rcw50.time(:)'];
A44cwrepRcw50 = [sboutput_rep_dark1_Rcw50.statevalues(:, A44cwindex);
sboutput_rep_light_Rcw50.statevalues(:, A44cwindex);
sboutput_rep_dark2_Rcw50.statevalues(:, A44cwindex)];
A44ccwrepRcw50 = [sboutput_rep_dark1_Rcw50.statevalues(:, A44ccwindex);
sboutput_rep_light_Rcw50.statevalues(:, A44ccwindex);
sboutput_rep_dark2_Rcw50.statevalues(:, A44ccwindex)];
yfig5crepRcw50 = (A44cwrepRcw50*ks_cw + A44ccwrepRcw50*ks_cc) / ...
max(A44cwrepRcw50*ks_cw + A44ccwrepRcw50*ks_cc);
A44cwindex = stateindexSB(sbmodattdark10, 'A_cw43');
A44ccwindex = stateindexSB(sbmodattdark10, 'A_ccw43');
ks_cw = SBparameters(sbmodattdark10, 'ks_cw');
ks_cc = SBparameters(sbmodattdark10, 'ks_cc');
tfig5cattRcw10 = [sboutput_att_dark1_Rcw10.time(:)', sboutput_att_light_Rcw10.time(:)', sboutput_att_dark2_Rcw10.time(:)'];
A44cwattRcw10 = [sboutput_att_dark1_Rcw10.statevalues(:, A44cwindex);
sboutput_att_light_Rcw10.statevalues(:, A44cwindex);
sboutput_att_dark2_Rcw10.statevalues(:, A44cwindex)];
A44ccwattRcw10 = [sboutput_att_dark1_Rcw10.statevalues(:, A44ccwindex);
sboutput_att_light_Rcw10.statevalues(:, A44ccwindex);
sboutput_att_dark2_Rcw10.statevalues(:, A44ccwindex)];
yfig5cattRcw10 = (A44cwattRcw10*ks_cw + A44ccwattRcw10*ks_cc) / ...
max(A44cwattRcw10*ks_cw + A44ccwattRcw10*ks_cc);
tfig5cattRcw50 = [sboutput_att_dark1_Rcw50.time(:)', sboutput_att_light_Rcw50.time(:)', sboutput_att_dark2_Rcw50.time(:)'];
A44cwattRcw50 = [sboutput_att_dark1_Rcw50.statevalues(:, A44cwindex);
sboutput_att_light_Rcw50.statevalues(:, A44cwindex);
sboutput_att_dark2_Rcw50.statevalues(:, A44cwindex)];
A44ccwattRcw50 = [sboutput_att_dark1_Rcw50.statevalues(:, A44ccwindex);
sboutput_att_light_Rcw50.statevalues(:, A44ccwindex);
sboutput_att_dark2_Rcw50.statevalues(:, A44ccwindex)];
yfig5cattRcw50 = (A44cwattRcw50*ks_cw + A44ccwattRcw50*ks_cc) / ...
max(A44cwattRcw50*ks_cw + A44ccwattRcw50*ks_cc);
figure
plot(tfig5crepRcw10, yfig5crepRcw10, 'y', 'linewidth', 2)
hold on
plot(tfig5crepRcw50, yfig5crepRcw50, 'k')
legend('R_{cw} increased 10%', 'R_{cw} increased 50%')
plot(sboutput_spont_Rcw10.time, yfig5cspontRcw10, 'y', 'linewidth', 2)
plot(sboutput_spont_Rcw50.time, yfig5cspontRcw50, 'k')
plot(tfig5cattRcw10, yfig5cattRcw10, 'y', 'linewidth', 2)
plot(tfig5cattRcw50, yfig5cattRcw50, 'k')
grid on
myaxis = axis; axis([0 60 0 1.2])
text(1, 1.1, 'repellent'); text(10, 1.1, 'spontaneous'); text(25, 1.1, 'attractant')
xlabel('time, s'); y

394. C_ccw20diss: C_ccw20 => C_ccw19
   rate = C_ccw20 * 20 * kdissC_cc
   with kdissC_cc = 0.03338
395. C_cw21diss: C_cw21 => C_cw20
   rate = C_cw21 * 21 * kdissC_cw
   with kdissC_cw = 0.03338
396. C_ccw21diss: C_ccw21 => C_ccw20
   rate = C_ccw21 * 21 * kdissC_cc
   with kdissC_cc = 0.03338
397. C_cw22diss: C_cw22 => C_cw21
   rate = C_cw22 * 22 * kdissC_cw
   with kdissC_cw = 0.03338
398. C_ccw22diss: C_ccw22 => C_ccw21
   rate = C_ccw22 * 22 * kdissC_cc
   with kdissC_cc = 0.03338
399. C_cw23diss: C_cw23 => C_cw22
   rate = C_cw23 * 23 * kdissC_cw
   with kdissC_cw = 0.03338
400. C_ccw23diss: C_ccw23 => C_ccw22
   rate = C_ccw23 * 23 * kdissC_cc
   with kdissC_cc = 0.03338
401. C_cw24diss: C_cw24 => C_cw23
   rate = C_cw24 * 24 * kdissC_cw
   with kdissC_cw = 0.03338
402. C_ccw24diss: C_ccw24 => C_ccw23
   rate = C_ccw24 * 24 * kdissC_cc
   with kdissC_cc = 0.03338
403. C_cw25diss: C_cw25 => C_cw24
   rate = C_cw25 * 25 * kdissC_cw
   with kdissC_cw = 0.03338
404. C_ccw25diss: C_ccw25 => C_ccw24
   rate = C_ccw25 * 25 * kdissC_cc
   with kdissC_cc = 0.03338
405. C_cw26diss: C_cw26 => C_cw25
   rate = C_cw26 * 26 * kdissC_cw
   with kdissC_cw = 0.03338
406. C_ccw26diss: C_ccw26 => C_ccw25
   rate = C_ccw26 * 26 * kdissC_cc
   with kdissC_cc = 0.03338
407. C_cw27diss: C_cw27 => C_cw26
   rate = C_cw27 * 27 * kdissC_cw
   with kdissC_cw = 0.03338
408. C_ccw27diss: C_ccw27 => C_ccw26
   rate = C_ccw27 * 27 * kdissC_cc
   with kdissC_cc = 0.03338
409. C_cw28diss: C_cw28 => C_cw27
   rate = C_cw28 * 28 * kdissC_cw
   with kdissC_cw = 0.03338
410. C_ccw28diss: C_ccw28 => C_ccw27
   rate = C_ccw28 * 28 * kdissC_cc
   with kdissC_cc = 0.03338
411. C_cw29diss: C_cw29 => C_cw28
   rate = C_cw29 * 29 * kdissC_cw
   with kdissC_cw = 0.03338
412. C_ccw29diss: C_ccw29 => C_ccw28
   rate = C_ccw29 * 29 * kdissC_cc
   with kdissC_cc = 0.03338
413. C_cw30diss: C_cw30 => C_cw29
   rate = C_cw30 * 30 * kdissC_cw
   with kdissC_cw = 0.03338
414. C_ccw30diss: C_ccw30 => C_ccw29
   rate = C_ccw30 * 30 * kdissC_cc
   with kdissC_cc = 0.03338
415. C_cw31diss: C_cw31 => C_cw30
   rate = C_cw31 * 31 * kdissC_cw
   with kdissC_cw = 0.03338
416. C_ccw31diss: C_ccw31 => C_ccw30
   rate = C_ccw31 * 31 * kdissC_cc
   with kdissC_cc = 0.03338
417. C_cw32diss: C_cw32 => C_cw31
   rate = C_cw32 * 32 * kdissC_cw
   with kdissC_cw = 0.03338
418. C_ccw32diss: C_ccw32 => C_ccw31
   rate = C_ccw32 * 32 * kdissC_cc
   with kdissC_cc = 0.03338
419. C_cw33diss: C_cw33 => C_cw32
   rate = C_cw33 * 33 * kdissC_cw
   with kdissC_cw = 0.03338
420. C_ccw33diss: C_ccw33 => C_ccw32
   rate = C_ccw33 * 33 * kdissC_cc
   with kdissC_cc = 0.03338
421. C_cw34diss: C_cw34 => C_cw33
   rate = C_cw34 * 34 * kdissC_cw
   with kdissC_cw = 0.03338
422. C_ccw34diss: C_ccw34 => C_ccw33
   rate = C_ccw34 * 34 * kdissC_cc
   with kdissC_cc = 0.03338
423. C_cw35diss: C_cw35 => C_cw34
   rate = C_cw35 * 35 * kdissC_cw
   with kdissC_cw = 0.03338
424. C_ccw35diss: C_ccw35 => C_ccw34
   rate = C_ccw35 * 35 * kdissC_cc
   with kdissC_cc = 0.03338
425. C_cw36diss: C_cw36 => C_cw35
   rate = C_cw36 * 36 * kdissC_cw
   with kdissC_cw = 0.03338
426. C_ccw36diss: C_ccw36 => C_ccw35
   rate = C_ccw36 * 36 * kdissC_cc
   with kdissC_cc = 0.03338
427. C_cw37diss: C_cw37 => C_cw36
   rate = C_cw37 * 37 * kdissC_cw
   with kdissC_cw = 0.03338
428. C_ccw37diss: C_ccw37 => C_ccw36
   rate = C_ccw37 * 37 * kdissC_cc
   with kdissC_cc = 0.03338
429. C_cw38diss: C_cw38 => C_cw37
   rate = C_cw38 * 38 * kdissC_cw
   with kdissC_cw = 0.03338
430. C_ccw38diss: C_ccw38 => C_ccw37
   rate = C_ccw38 * 38 * kdissC_cc
   with kdissC_cc = 0.03338
431. C_cw39diss: C_cw39 => C_cw38
   rate = C_cw39 * 39 * kdissC_cw
   with kdissC_cw = 0.03338
432. C_ccw39diss: C_ccw39 => C_ccw38
   rate = C_ccw39 * 39 * kdissC_cc
   with kdissC_cc = 0.03338
433. C_cw40diss: C_cw40 => C_cw39
   rate = C_cw40 * 40 * kdissC_cw
   with kdissC_cw = 0.03338
434. C_ccw40diss: C_ccw40 => C_ccw39
   rate = C_ccw40 * 40 * kdissC_cc
   with kdissC_cc = 0.03338
435. C_cw41diss: C_cw41 => C_cw40
   rate = C_cw41 * 41 * kdissC_cw
   with kdissC_cw = 0.03338
436. C_ccw41diss: C_ccw41 => C_ccw40
   rate = C_ccw41 * 41 * kdissC_cc
   with kdissC_cc = 0.03338
437. C_cw42diss: C_cw42 => C_cw41
   rate = C_cw42 * 42 * kdissC_cw
   with kdissC_cw = 0.03338
438. C_ccw42diss: C_ccw42 => C_ccw41
   rate = C_ccw42 * 42 * kdissC_cc
   with kdissC_cc = 0.03338
439. C_cw43diss: C_cw43 => C_cw42
   rate = C_cw43 * 43 * kdissC_cw
   with kdissC_cw = 0.03338
440. C_ccw43diss: C_ccw43 => C_ccw42
   rate = C_ccw43 * 43 * kdissC_cc
   with kdissC_cc = 0.03338
441. C_cw44diss: C_cw44 => C_cw43
   rate = C_cw44 * 44 * kdissC_cw
   with kdissC_cw = 0.03338
442. C_ccw44diss: C_ccw44 => C_ccw43
   rate = C_ccw44 * 44 * kdissC_cc
   with kdissC_cc = 0.03338
443. C_cw0toA0_cw: C_cw0 => A_cw0
   rate = C_cw0 * k20_cw * exp(0 * C_cw)
   with k20_cw = 2.07e-09, C_cw = 0.6
444. C_ccw0toA0_ccw: C_ccw0 => A_ccw0
   rate = C_ccw0 * k20_cc * exp(0 * C_cc)
   with k20_cc = 2.07e-09, C_cc = 0.6
445. C_cw1toA0_cw: C_cw1 => A_cw0
   rate = C_cw1 * k20_cw * exp(1 * C_cw)
   with k20_cw = 2.07e-09, C_cw = 0.6
446. C_ccw1toA0_ccw: C_ccw1 => A_ccw0
   rate = C_ccw1 * k20_cc * exp(1 * C_cc)
   with k20_cc = 2.07e-09, C_cc = 0.6
447. C_cw2toA0_cw: C_cw2 => A_cw0
   rate = C_cw2 * k20_cw * exp(2 * C_cw)
   with k20_cw = 2.07e-09, C_cw = 0.6
448. C_ccw2toA0_ccw: C_ccw2 => A_ccw0
   rate = C_ccw2 * k20_cc * exp(2 * C_cc)
   with k20_cc = 2.07e-09, C_cc = 0.6
449. C_cw3toA0_cw: C_cw3 => A_cw0
   rate = C_cw3 * k20_cw * exp(3 * C_cw)
   with k20_cw = 2.07e-09, C_cw = 0.6
450. C_ccw3toA0_ccw: C_ccw3 => A_ccw0
   rate = C_ccw3 * k20_cc * exp(3 * C_cc)
   with k20_cc = 2.07e-09, C_cc = 0.6
451. C_cw4toA0_cw: C_cw4 => A_cw0
   rate = C_cw4 * k20_cw * exp(4 * C_cw)
   with k20_cw = 2.07e-09, C_cw = 0.6
452. C_ccw4toA0_ccw: C_ccw4 => A_ccw0
   rate = C_ccw4 * k20_cc * exp(4 * C_cc)
   with k20_cc = 2.07e-09, C_cc = 0.6
453. C_cw5toA0_cw: C_cw5 => A_cw0
   rate = C_cw5 * k20_cw * exp(5 * C_cw)
   with k20_cw = 2.07e-09, C_cw = 0.6
454. C_ccw5toA0_ccw: C_ccw5 => A_ccw0
   rate = C_ccw5 * k20_cc * exp(5 * C_cc)
   with k20_cc = 2.07e-09, C_cc = 0.6
455. C_cw6toA0_cw: C_cw6 => A_cw0
   rate = C_cw6 * k20_cw * exp(6 * C_cw)
   with k20_cw = 2.07e-09, C_cw = 0.6
456. C_ccw6toA0_ccw: C_ccw6 => A_ccw0
   rate = C_ccw6 * k20_cc * exp(6 * C_cc)
   with k20_cc = 2.07e-09, C_cc = 0.6
457. C_cw7toA0_cw: C_cw7 => A_cw0
   rate = C_cw7 * k20_cw * exp(7 * C_cw)
   with k20_cw = 2.07e-09, C_cw = 0.6
458. C_ccw7toA0_ccw: C_ccw7 => A_ccw0
   rate = C_ccw7 * k20_cc * exp(7 * C_cc)
   with k20_cc = 2.07e-09, C_cc = 0.6
459. C_cw8toA0_cw: C_cw8 => A_cw0
   rate = C_cw8 * k20_cw * exp(8 * C_cw)
   with k20_cw = 2.07e-09, C_cw = 0.6
460. C_ccw8toA0_ccw: C_ccw8 => A_ccw0
   rate = C_ccw8 * k20_cc * exp(8 * C_cc)
   with k20_cc = 2.07e-09, C_cc = 0.6
461. C_cw9toA0_cw: C_cw9 => A_cw0
   rate = C_cw9 * k20_cw * exp(9 * C_cw)
   with k20_cw = 2.07e-09, C_cw = 0.6
462. C_ccw9toA0_ccw: C_ccw9 => A_ccw0
   rate = C_ccw9 * k20_cc * exp(9 * C_cc)
   with k20_cc = 2.07e-09, C_cc = 0.6
463. C_cw10toA0_cw: C_cw10 => A_cw0
   rate = C_cw10 * k20_cw * exp(10 * C_cw)
   with k20_cw = 2.07e-09, C_cw = 0.6
464. C_ccw10toA0_ccw: C_ccw10 => A_ccw0
   rate = C_ccw10 * k20_cc * exp(10 * C_cc)
   with k20_cc = 2.07e-09, C_cc = 0.6
465. C_cw11toA0_cw: C_cw11 => A_cw0
   rate = C_cw11 * k20_cw * exp(11 * C_cw)
   with k20_cw = 2.07e-09, C_cw = 0.6
466. C_ccw11toA0_ccw: C_ccw11 => A_ccw0
   rate = C_ccw11 * k20_cc * exp(11 * C_cc)
   with k20_cc = 2.07e-09, C_cc = 0.6
467. C_cw12toA0_cw: C_cw12 => A_cw0
   rate = C_cw12 * k20_cw * exp(12 * C_cw)
   with k20_cw = 2.07e-09, C_cw = 0.6
468. C_ccw12toA0_ccw: C_ccw12 => A_ccw0
   rate = C_ccw12 * k20_cc * exp(12 * C_cc)
   with k20_cc = 2.07e-09, C_cc = 0.6
469. C_cw13toA0_cw: C_cw13 => A_cw0
   rate = C_cw13 * k20_cw * exp(13 * C_cw)
   with k20_cw = 2.07e-09, C_cw = 0.6
470. C_ccw13toA0_ccw: C_ccw13 => A_ccw0
   rate = C_ccw13 * k20_cc * exp(13 * C_cc)
   with k20_cc = 2.07e-09, C_cc = 0.6
471. C_cw14toA0_cw: C_cw14 => A_cw0
   rate = C_cw14 * k20_cw * exp(14 * C_cw)
   with k20_cw = 2.07e-09, C_cw = 0.6
472. C_ccw14toA0_ccw: C_ccw14 => A_ccw0
   rate = C_ccw14 * k20_cc * exp(14 * C_cc)
   with k20_cc = 2.07e-09, C_cc = 0.6
473. C_cw15toA0_cw: C_cw15 => A_cw0
   rate = C_cw15 * k20_cw * exp(15 * C_cw)
   with k20_cw = 2.07e-09, C_cw = 0.6
474. C_ccw15toA0_ccw: C_ccw15 => A_ccw0
   rate = C_ccw15 * k20_cc * exp(15 * C_cc)
   with k20_cc = 2.07e-09, C_cc = 0.6
475. C_cw16toA0_cw: C_cw16 => A_cw0
   rate = C_cw16 * k20_cw * exp(16 * C_cw)
   with k20_cw = 2.07e-09, C_cw = 0.6
476. C_ccw16toA0_ccw: C_ccw16 => A_ccw0
   rate = C_ccw16 * k20_cc * exp(16 * C_cc)
   with k20_cc = 2.07e-09, C_cc = 0.6
477. C_cw17toA0_cw: C_cw17 => A_cw0
   rate = C_cw17 * k20_cw * exp(17 * C_cw)
   with k20_cw = 2.07e-09, C_cw = 0.6
478. C_ccw17toA0_ccw: C_ccw17 => A_ccw0
   rate = C_ccw17 * k20_cc * exp(17 * C_cc)
   with k20_cc = 2.07e-09, C_cc = 0.6
479. C_cw18toA0_cw: C_cw18 => A_cw0
   rate = C_cw18 * k20_cw * exp(18 * C_cw)
   with k20_cw = 2.07e-09, C_cw = 0.6
480. C_ccw18toA0_ccw: C_ccw18 => A_ccw0
   rate = C_ccw18 * k20_cc * exp(18 * C_cc)
   with k20_cc = 2.07e-09, C_cc = 0.6
481. C_cw19toA0_cw: C_cw19 => A_cw0
   rate = C_cw19 * k20_cw * exp(19 * C_cw)
   with k20_cw = 2.07e-09, C_cw = 0.6
482. C_ccw19toA0_ccw: C_ccw19 => A_ccw0
   rate = C_ccw19 * k20_cc * exp(19 * C_cc)
   with k20_cc = 2.07e-09, C_cc = 0.6
483. C_cw20toA0_cw: C_cw20 => A_cw0
   rate = C_cw20 * k20_cw * exp(20 * C_cw)
   with k20_cw = 2.07e-09, C_cw = 0.6
484. C_ccw20toA0_ccw: C_ccw20 => A_ccw0
   rate = C_ccw20 * k20_cc * exp(20 * C_cc)
   with k20_cc = 2.07e-09, C_cc = 0.6
485. C_cw21toA0_cw: C_cw21 => A_cw0
   rate = C_cw21 * k20_cw * exp(21 * C_cw)
   with k20_cw = 2.07e-09, C_cw = 0.6
486. C_ccw21toA0_ccw: C_ccw21 => A_ccw0
   rate = C_ccw21 * k20_cc * exp(21 * C_cc)
   with k20_cc = 2.07e-09, C_cc = 0.6
487. C_cw22toA0_cw: C_cw22 => A_cw0
   rate = C_cw22 * k20_cw * exp(22 * C_cw)
   with k20_cw = 2.07e-09, C_cw = 0.6
488. C_ccw22toA0_ccw: C_ccw22 => A_ccw0
   rate = C_ccw22 * k20_cc * exp(22 * C_cc)
   with k20_cc = 2.07e-09, C_cc = 0.6
489. C_cw23toA0_cw: C_cw23 => A_cw0
   rate = C_cw23 * k20_cw * exp(23 * C_cw)
   with k20_cw = 2.07e-09, C_cw = 0.6
490. C_ccw23toA0_ccw: C_ccw23 => A_ccw0
   rate = C_ccw23 * k20_cc * exp(23 * C_cc)
   with k20_cc = 2.07e-09, C_cc = 0.6
491. C_cw24toA0_cw: C_cw24 => A_cw0
   rate = C_cw24 * k20_cw * exp(24 * C_cw)
   with k20_cw = 2.07e-09, C_cw = 0.6
492. C_ccw24toA0_ccw: C_ccw24 => A_ccw0
   rate = C_ccw24 * k20_cc * exp(24 * C_cc)
   with k20_cc = 2.07e-09, C_cc = 0.6
493. C_cw25toA0_cw: C_cw25 => A_cw0
   rate = C_cw25 * k20_cw * exp(25 * C_cw)
   with k20_cw = 2.07e-09, C_cw = 0.6
494. C_ccw25toA0_ccw: C_ccw25 => A_ccw0
   rate = C_ccw25 * k20_cc * exp(25 * C_cc)
   with k20_cc = 2.07e-09, C_cc = 0.6
495. C_cw26toA0_cw: C_cw26 => A_cw0
   rate = C_cw26 * k20_cw * exp(26 * C_cw)
   with k20_cw = 2.07e-09, C_cw = 0.6
496. C_ccw26toA0_ccw: C_ccw26 => A_ccw0
   rate = C_ccw26 * k20_cc * exp(26 * C_cc)
   with k20_cc = 2.07e-09, C_cc = 0.6
497. C_cw27toA0_cw: C_cw27 => A_cw0
   rate = C_cw27 * k20_cw * exp(27 * C_cw)
   with k20_cw = 2.07e-09, C_cw = 0.6
498. C_ccw27toA0_ccw: C_ccw27 => A_ccw0
   rate = C_ccw27 * k20_cc * exp(27 * C_cc)
   with k20_cc = 2.07e-09, C_cc = 0.6
499. C_cw28toA0_cw: C_cw28 => A_cw0
   rate = C_cw28 * k20_cw * exp(28 * C_cw)
   with k20_cw = 2.07e-09, C_cw = 0.6
500. C_ccw28toA0_ccw: C_ccw28 => A_ccw0
   rate = C_ccw28 * k20_cc * exp(28 * C_cc)
   with k20_cc = 2.07e-09, C_cc = 0.6
501. C_cw29toA0_cw: C_cw29 => A_cw0
   rate = C_cw29 * k20_cw * exp(29 * C_cw)
   with k20_cw = 2.07e-09, C_cw = 0.6
502. C_ccw29toA0_ccw: C_ccw29 => A_ccw0
   rate = C_ccw29 * k20_cc * exp(29 * C_cc)
   with k20_cc = 2.07e-09, C_cc = 0.6
503. C_cw30toA0_cw: C_cw30 => A_cw0
   rate = C_cw30 * k20_cw * exp(30 * C_cw)
   with k20_cw = 2.07e-09, C_cw = 0.6
504. C_ccw30toA0_ccw: C_ccw30 => A_ccw0
   rate = C_ccw30 * k20_cc * exp(30 * C_cc)
   with k20_cc = 2.07e-09, C_cc = 0.6
505. C_cw31toA0_cw: C_cw31 => A_cw0
   rate = C_cw31 * k20_cw * exp(31 * C_cw)
   with k20_cw = 2.07e-09, C_cw = 0.6
506. C_ccw31toA0_ccw: C_ccw31 => A_ccw0
   rate = C_ccw31 * k20_cc * exp(31 * C_cc)
   with k20_cc = 2.07e-09, C_cc = 0.6
507. C_cw32toA0_cw: C_cw32 => A_cw0
   rate = C_cw32 * k20_cw * exp(32 * C_cw)
   with k20_cw = 2.07e-09, C_cw = 0.6
508. C_ccw32toA0_ccw: C_ccw32 => A_ccw0
   rate = C_ccw32 * k20_cc * exp(32 * C_cc)
   with k20_cc = 2.07e-09, C_cc = 0.6
509. C_cw33toA0_cw: C_cw33 => A_cw0
   rate = C_cw33 * k20_cw * exp(33 * C_cw)
   with k20_cw = 2.07e-09, C_cw = 0.6
510. C_ccw33toA0_ccw: C_ccw33 => A_ccw0
   rate = C_ccw33 * k20_cc * exp(33 * C_cc)
   with k20_cc = 2.07e-09, C_cc = 0.6
511. C_cw34toA0_cw: C_cw34 => A_cw0
   rate = C_cw34 * k20_cw * exp(34 * C_cw)
   with k20_cw = 2.07e-09, C_cw = 0.6
512. C_ccw34toA0_ccw: C_ccw34 => A_ccw0
   rate = C_ccw34 * k20_cc * exp(34 * C_cc)
   with k20_cc = 2.07e-09, C_cc = 0.6
513. C_cw35toA0_cw: C_cw35 => A_cw0
   rate = C_cw35 * k20_cw * exp(35 * C_cw)
   with k20_cw = 2.07e-09, C_cw = 0.6
514. C_ccw35toA0_ccw: C_ccw35 => A_ccw0
   rate = C_ccw35 * k20_cc * exp(35 * C_cc)
   with k20_cc = 2.07e-09, C_cc = 0.6
515. C_cw36toA0_cw: C_cw36 => A_cw0
   rate = C_cw36 * k20_cw * exp(36 * C_cw)
   with k20_cw = 2.07e-09, C_cw = 0.6
516. C_ccw36toA0_ccw: C_ccw36 => A_ccw0
   rate = C_ccw36 * k20_cc * exp(36 * C_cc)
   with k20_cc = 2.07e-09, C_cc = 0.6
517. C_cw37toA0_cw: C_cw37 => A_cw0
   rate = C_cw37 * k20_cw * exp(37 * C_cw)
   with k20_cw = 2.07e-09, C_cw = 0.6
518. C_ccw37toA0_ccw: C_ccw37 => A_ccw0
   rate = C_ccw37 * k20_cc * exp(37 * C_cc)
   with k20_cc = 2.07e-09, C_cc = 0.6
519. C_cw38toA0_cw: C_cw38 => A_cw0
   rate = C_cw38 * k20_cw * exp(38 * C_cw)
   with k20_cw = 2.07e-09, C_cw = 0.6
520. C_ccw38toA0_ccw: C_ccw38 => A_ccw0
   rate = C_ccw38 * k20_cc * exp(38 * C_cc)
   with k20_cc = 2.07e-09, C_cc = 0.6
521. C_cw39toA0_cw: C_cw39 => A_cw0
   rate = C_cw39 * k20_cw * exp(39 * C_cw)
   with k20_cw = 2.07e-09, C_cw = 0.6
522. C_ccw39toA0_ccw: C_ccw39 => A_ccw0
   rate = C_ccw39 * k20_cc * exp(39 * C_cc)
   with k20_cc = 2.07e-09, C_cc = 0.6
523. C_cw40toA0_cw: C_cw40 => A_cw0
   rate = C_cw40 * k20_cw * exp(40 * C_cw)
   with k20_cw = 2.07e-09, C_cw = 0.6
524. C_ccw40toA0_ccw: C_ccw40 => A_ccw0
   rate = C_ccw40 * k20_cc * exp(40 * C_cc)
   with k20_cc = 2.07e-09, C_cc = 0.6
525. C_cw41toA0_cw: C_cw41 => A_cw0
   rate = C_cw41 * k20_cw * exp(41 * C_cw)
   with k20_cw = 2.07e-09, C_cw = 0.6
526. C_ccw41toA0_ccw: C_ccw41 => A_ccw0
   rate = C_ccw41 * k20_cc * exp(41 * C_cc)
   with k20_cc = 2.07e-09, C_cc = 0.6
527. C_cw42toA0_cw: C_cw42 => A_cw0
   rate = C_cw42 * k20_cw * exp(42 * C_cw)
   with k20_cw = 2.07e-09, C_cw = 0.6
528. C_ccw42toA0_ccw: C_ccw42 => A_ccw0
   rate = C_ccw42 * k20_cc * exp(42 * C_cc)
   with k20_cc = 2.07e-09, C_cc = 0.6
529. C_cw43toA0_cw: C_cw43 => A_cw0
   rate = C_cw43 * k20_cw * exp(43 * C_cw)
   with k20_cw = 2.07e-09, C_cw = 0.6
530. C_ccw43toA0_ccw: C_ccw43 => A_ccw0
   rate = C_ccw43 * k20_cc * exp(43 * C_cc)
   with k20_cc = 2.07e-09, C_cc = 0.6
531. C_cw44toA0_cw: C_cw44 => A_cw0
   rate = C_cw44 * k20_cw * exp(44 * C_cw)
   with k20_cw = 2.07e-09, C_cw = 0.6
532. C_ccw44toA0_ccw: C_ccw44 => A_ccw0
   rate = C_ccw44 * k20_cc * exp(44 * C_cc)
   with k20_cc = 2.07e-09, C_cc = 0.6
533. Aconfchange_cw0: A_cw0 => A_cw1
   rate = A_cw0 * (44 - 0) * ks_cw
   with ks_cw = 7
534. Aconfchange_ccw0: A_ccw0 => A_ccw1
   rate = A_ccw0 * (44 - 0) * ks_cc
   with ks_cc = 7
535. Aconfchange_cw1: A_cw1 => A_cw2
   rate = A_cw1 * (44 - 1) * ks_cw
   with ks_cw = 7
536. Aconfchange_ccw1: A_ccw1 => A_ccw2
   rate = A_ccw1 * (44 - 1) * ks_cc
   with ks_cc = 7
537. Aconfchange_cw2: A_cw2 => A_cw3
   rate = A_cw2 * (44 - 2) * ks_cw
   with ks_cw = 7
538. Aconfchange_ccw2: A_ccw2 => A_ccw3
   rate = A_ccw2 * (44 - 2) * ks_cc
   with ks_cc = 7
539. Aconfchange_cw3: A_cw3 => A_cw4
   rate = A_cw3 * (44 - 3) * ks_cw
   with ks_cw = 7
540. Aconfchange_ccw3: A_ccw3 => A_ccw4
   rate = A_ccw3 * (44 - 3) * ks_cc
   with ks_cc = 7
541. Aconfchange_cw4: A_cw4 => A_cw5
   rate = A_cw4 * (44 - 4) * ks_cw
   with ks_cw = 7
542. Aconfchange_ccw4: A_ccw4 => A_ccw5
   rate = A_ccw4 * (44 - 4) * ks_cc
   with ks_cc = 7
543. Aconfchange_cw5: A_cw5 => A_cw6
   rate = A_cw5 * (44 - 5) * ks_cw
   with ks_cw = 7
544. Aconfchange_ccw5: A_ccw5 => A_ccw6
   rate = A_ccw5 * (44 - 5) * ks_cc
   with ks_cc = 7
545. Aconfchange_cw6: A_cw6 => A_cw7
   rate = A_cw6 * (44 - 6) * ks_cw
   with ks_cw = 7
546. Aconfchange_ccw6: A_ccw6 => A_ccw7
   rate = A_ccw6 * (44 - 6) * ks_cc
   with ks_cc = 7
547. Aconfchange_cw7: A_cw7 => A_cw8
   rate = A_cw7 * (44 - 7) * ks_cw
   with ks_cw = 7
548. Aconfchange_ccw7: A_ccw7 => A_ccw8
   rate = A_ccw7 * (44 - 7) * ks_cc
   with ks_cc = 7
549. Aconfchange_cw8: A_cw8 => A_cw9
   rate = A_cw8 * (44 - 8) * ks_cw
   with ks_cw = 7
550. Aconfchange_ccw8: A_ccw8 => A_ccw9
   rate = A_ccw8 * (44 - 8) * ks_cc
   with ks_cc = 7
551. Aconfchange_cw9: A_cw9 => A_cw10
   rate = A_cw9 * (44 - 9) * ks_cw
   with ks_cw = 7
552. Aconfchange_ccw9: A_ccw9 => A_ccw10
   rate = A_ccw9 * (44 - 9) * ks_cc
   with ks_cc = 7
553. Aconfchange_cw10: A_cw10 => A_cw11
   rate = A_cw10 * (44 - 10) * ks_cw
   with ks_cw = 7
554. Aconfchange_ccw10: A_ccw10 => A_ccw11
   rate = A_ccw10 * (44 - 10) * ks_cc
   with ks_cc = 7
555. Aconfchange_cw11: A_cw11 => A_cw12
   rate = A_cw11 * (44 - 11) * ks_cw
   with ks_cw = 7
556. Aconfchange_ccw11: A_ccw11 => A_ccw12
   rate = A_ccw11 * (44 - 11) * ks_cc
   with ks_cc = 7
557. Aconfchange_cw12: A_cw12 => A_cw13
   rate = A_cw12 * (44 - 12) * ks_cw
   with ks_cw = 7
558. Aconfchange_ccw12: A_ccw12 => A_ccw13
   rate = A_ccw12 * (44 - 12) * ks_cc
   with ks_cc = 7
559. Aconfchange_cw13: A_cw13 => A_cw14
   rate = A_cw13 * (44 - 13) * ks_cw
   with ks_cw = 7
560. Aconfchange_ccw13: A_ccw13 => A_ccw14
   rate = A_ccw13 * (44 - 13) * ks_cc
   with ks_cc = 7
561. Aconfchange_cw14: A_cw14 => A_cw15
   rate = A_cw14 * (44 - 14) * ks_cw
   with ks_cw = 7
562. Aconfchange_ccw14: A_ccw14 => A_ccw15
   rate = A_ccw14 * (44 - 14) * ks_cc
   with ks_cc = 7
563. Aconfchange_cw15: A_cw15 => A_cw16
   rate = A_cw15 * (44 - 15) * ks_cw
   with ks_cw = 7
564. Aconfchange_ccw15: A_ccw15 => A_ccw16
   rate = A_ccw15 * (44 - 15) * ks_cc
   with ks_cc = 7
565. Aconfchange_cw16: A_cw16 => A_cw17
   rate = A_cw16 * (44 - 16) * ks_cw
   with ks_cw = 7
566. Aconfchange_ccw16: A_ccw16 => A_ccw17
   rate = A_ccw16 * (44 - 16) * ks_cc
   with ks_cc = 7
567. Aconfchange_cw17: A_cw17 => A_cw18
   rate = A_cw17 * (44 - 17) * ks_cw
   with ks_cw = 7
568. Aconfchange_ccw17: A_ccw17 => A_ccw18
   rate = A_ccw17 * (44 - 17) * ks_cc
   with ks_cc = 7
569. Aconfchange_cw18: A_cw18 => A_cw19
   rate = A_cw18 * (44 - 18) * ks_cw
   with ks_cw = 7
570. Aconfchange_ccw18: A_ccw18 => A_ccw19
   rate = A_ccw18 * (44 - 18) * ks_cc
   with ks_cc = 7
571. Aconfchange_cw19: A_cw19 => A_cw20
   rate = A_cw19 * (44 - 19) * ks_cw
   with ks_cw = 7
572. Aconfchange_ccw19: A_ccw19 => A_ccw20
   rate = A_ccw19 * (44 - 19) * ks_cc
   with ks_cc = 7
573. Aconfchange_cw20: A_cw20 => A_cw21
   rate = A_cw20 * (44 - 20) * ks_cw
   with ks_cw = 7
574. Aconfchange_ccw20: A_ccw20 => A_ccw21
   rate = A_ccw20 * (44 - 20) * ks_cc
   with ks_cc = 7